PACRG
Organism: Homo sapiens

Complexes listed under this subunit:
MEIG1, PACRG [PDB; PDB:6ndu, PDB:6nep, PDB:6ucc]